# Aldosterone <=> Aldosterone hemiacetal
KEGG reaction R08953

## Equation
Aldosterone <=> Aldosterone hemiacetal

## Compounds
- Aldosterone (C01780, C21H28O5)
- Aldosterone hemiacetal (C18039, C21H28O5)

## Substrate-product pairs
- Aldosterone / Aldosterone hemiacetal (RC02389)

## Pathways
- Steroid hormone biosynthesis (map00140)

## Comment
- non-enzymatic

## Cross-references
- RHEA: 74562
